Pathway: L-proline degradation into L-glutamate
Organism: Staphylococcus aureus (strain USA300)

Class: Amino-acid degradation

Sub-pathway: L-glutamate from L-proline
Step 2 of 2: 1-pyrroline-5-carboxylate dehydrogenase, gene rocA (SAUSA300_2491), UniProt Q2FDV3, EC 1.2.1.88
  L-glutamate 5-semialdehyde + NAD(+) + H2O = L-glutamate + NADH + 2 H(+) [RHEA:30235]
  Evidence for the pathway: by sequence model
